MNXR155911: DM gca3s(c)

Reaction: Glycocholic acid 3-sulfate [side 1] = Glycocholic acid 3-sulfate [side 2]
Mass and charge balanced. Transport between compartments.
Compounds:
- Glycocholic acid 3-sulfate (MNXM1092996; biggM:gca3s)

The same reaction in each source database:
- BiGG DM_gca3s_c (DM gca3s(c)): Glycocholic acid 3-sulfate [model boundary] = Glycocholic acid 3-sulfate [cytosol]
- BiGG EX_gca3s_e (EX gca3s(e)): Glycocholic acid 3-sulfate [model boundary] = Glycocholic acid 3-sulfate [extracellular]
